Glycerol metabolism (glycerolipid metabolism) in Saccharomyces cerevisiae S288C
Subsystem of OptFlux repository model iTO977, a genome-scale metabolic model of Saccharomyces cerevisiae S288C. It holds 14 reactions and 17 genes.

- glycerone_C3H6O3 + ATP_C10H16N5O13P3 → glycerone phosphate_C3H7O6P + ADP_C10H15N5O10P2 in the cytoplasm. Dihydroxyacetone kinase 1 (EC 2.7.1.29), encoded by DAK2 or DAK1.
- acyl CoAs + glycerone phosphate_C3H7O6P → coenzyme A_C21H36N7O16P3S + acylglycerone phosphates in the cytoplasm. Dihydroxyacetone phosphate acyltransferase 2 (EC 2.3.1.42), encoded by GPT2.
- NADP(+)_C21H28N7O17P3 + acylglycerone phosphates → acyl-sn-glycerol 3-phosphates_C4H8O7PR + NADPH_C21H30N7O17P3 in the cytoplasm. NADPH-dependent 1-acyldihydroxyacetone phosphate reductase (EC 1.1.1.101), encoded by AYR1.
- acyl CoAs + acyl-sn-glycerol 3-phosphates_C4H8O7PR → sn-glycerol 3-phosphate_C3H9O6P + coenzyme A_C21H36N7O16P3S in the cytoplasm. Glycerol-3-phosphate O-acyltransferase 1 (EC 2.3.1.15), encoded by SCT1.
- acyl CoAs + sn-glycerol 3-phosphate_C3H9O6P → coenzyme A_C21H36N7O16P3S + acyl-sn-glycerol 3-phosphates_C4H8O7PR in the cytoplasm. Glycerol-3-phosphate O-acyltransferase 2 (EC 2.3.1.15), encoded by GPT2.
- sn-glycerol 3-phosphate_C3H9O6P [cytoplasm] + FAD_C27H33N9O15P2 [mitochondrion] → glycerone phosphate_C3H7O6P [cytoplasm] + FADH2_C27H35N9O15P2 [mitochondrion]. Glycerol-3-phosphate dehydrogenase, mitochondrial (EC 1.1.99.5), encoded by GUT2.
- NADH_C21H29N7O14P2 + glycerone phosphate_C3H7O6P → NAD(+)_C21H27N7O14P2 + sn-glycerol 3-phosphate_C3H9O6P in the cytoplasm. Glycerol-3-phosphate dehydrogenase [NAD+] 1 (EC 1.1.1.8), encoded by GPD1 or GPD2.
- acyl CoAs + acylglycerone phosphates → glycerone phosphate_C3H7O6P + coenzyme A_C21H36N7O16P3S in the cytoplasm. Dihydroxyacetone phosphate acyltransferase 1 (EC 2.3.1.42), encoded by SCT1.
- glycerol_C3H8O3 + ATP_C10H16N5O13P3 → sn-glycerol 3-phosphate_C3H9O6P + ADP_C10H15N5O10P2 in the cytoplasm. Glycerol kinase (EC 2.7.1.30), encoded by GUT1.
- phosphatidylcholines_C10H19NO8PR2 → phosphatidate_C5H7O8PR2 + choline_C5H14NO in the cytoplasm. Phospholipase D1 (EC 3.1.4.4), encoded by SPO14.
- diglycerides_C5H6O5R2 + phosphatidylcholines_C10H19NO8PR2 → triglycerides_C6H5O6R3 + glycerophosphatidylcholine in the cytoplasm. Phospholipid:diacylglycerol acyltransferase (EC 2.3.1.158), encoded by LRO1.
- glycerophosphatidylcholine → sn-glycerol 3-phosphate_C3H9O6P + choline_C5H14NO in the cytoplasm. Glycerophosphodiester phosphodiesterase GDE1 (EC 3.1.4.46), encoded by GDE1.
- triglycerides_C6H5O6R3 → acyl acids + diglycerides_C5H6O5R2 in the cytoplasm. Lipase 5 (EC 3.1.1.3), encoded by ((TGL2 or TGL4) or TGL3) or TGL5.
- acyl CoAs + diglycerides_C5H6O5R2 → coenzyme A_C21H36N7O16P3S + triglycerides_C6H5O6R3 in the cytoplasm. Diacylglycerol O-acyltransferase 1 (EC 2.3.1.20), encoded by DGA1.